Gdap10 (MGI:MGI:1338008)
Organism: Mus musculus
Type: Gene Ontology causal activity model

Annotated activities:
- Gdap10 has no recorded molecular function [no data found: GO_REF:0000015]
- Gdap10 acts causally upstream of or within response to bacterium [expression pattern: PMID 23012479]
Other statements:
- Gdap10 has no recorded location [no data found: GO_REF:0000015]